UMP-CMP kinase (CMPK1, UniProt P30085)

Organism: Homo sapiens
Cofactors: Magnesium
EC: 2.7.4.14; 2.7.4.6

Reactions catalysed:
Adenosine triphosphate + Uridine 5'-monophosphate => Adenosine diphosphate + Uridine 5'-diphosphate
Gemcitabine Monophosphate + Adenosine triphosphate => Gemcitabine diphosphate + Adenosine diphosphate
Lamivudine-monophosphate + Adenosine triphosphate => Lamivudine-diphosphate + Adenosine diphosphate
Adenosine triphosphate + 5-Fluorodeoxyuridine monophosphate => Adenosine diphosphate + 5-Fluorodeoxyuridine diphosphate
Adenosine triphosphate + 5-Fluorouridine monophosphate => Adenosine diphosphate + 5-Fluorouridine diphosphate

Function:
Catalyzes specific phosphoryl transfer from ATP to UMP and CMP.